Pathway figure: Flow chart for selecting single nucleotide polymorphisms in NOTCH pathway genes
Paper: Genetic variant of MAML2 in the NOTCH signaling pathway and the risk of bladder cancer. Yang Shen, et al. Medicine (Baltimore). 2020 Jan;99(2):e18725. PMC6959859, F1
